MNXR117511: tRNA (guanine(26)-N(2))-dimethyltransferase

Reaction: 2 S-adenosyl-L-homocysteine (MNXM1102167) + 2 H(+) (MNXM1) + an N2-dimethylguanine10 in tRNA (MNXM728037) = 2 S-adenosyl-L-methionine (MNXM1363767) + a guanine26 in tRNA (MNXM7407)
Mass and charge balanced.
Compounds:
- S-adenosyl-L-homocysteine (MNXM1102167; chebi:57856), C14H20N6O5S, charge 0, SMILES NC1=NC=NC2=C1N=CN2[C@@H]1O[C@H](CSCC[C@H]([NH3+])C(=O)[O-])[C@@H](O)[C@H]1O
- H(+) (MNXM1; mnx:PROTON), H, charge 1, SMILES [H+]
- an N2-dimethylguanine10 in tRNA (MNXM728037; metacycM:tRNA-Containing-N2-dimethylguanine-10), C12H15N5O11P2*2, charge -2, SMILES [*]OP(=O)([O-])OC[C@H]1O[C@@H](N2C=NC3=C2N=C(N(C)C)NC3=O)[C@H](O)[C@@H]1OP(=O)([O-])O[*]
- S-adenosyl-L-methionine (MNXM1363767; chebi:59789), C15H23N6O5S, charge 1, SMILES C[S+](CC[C@H]([NH3+])C(=O)[O-])C[C@H]1O[C@@H](N2C=NC3=C2N=CN=C3N)[C@H](O)[C@@H]1O
- a guanine26 in tRNA (MNXM7407; metacycM:Guanine26-in-tRNA), C10H11N5O11P2*2, charge -2, SMILES [*]OP(=O)([O-])OC[C@H]1O[C@@H](N2C=NC3=C2N=C(N)NC3=O)[C@H](O)[C@@H]1OP(=O)([O-])O[*]
EC numbers: 2.1.1.216 (tRNA (guanine(26)-N(2))-dimethyltransferase)

The same reaction in each source database:
- MetaCyc RXN-12377: 2 S-adenosyl-L-methionine + a guanine26 in tRNA => an N2dimethylguanine26 in tRNA + 2 S-adenosyl-L-homocysteine + 2 H+
